Chondroitin-N-acetyl-galactosamines (cpd26718) in ModelSEED biochemistry

formula C48H73N3O38R3, charge -1; SMILES *[NH2+][C@@H](CO[C@@H]1OC[C@@H](O[C@@H]2O[C@H](CO)[C@H](O)[C@H](O[C@@H]3O[C@H](CO)[C@H](O)[C@H](O[C@@H]4O[C@H](C(=O)[O-])[C@@H](O[C@@H]5O[C@H](CO)[C@H](O)[C@H](O[C@@H]6O[C@H](C(=O)[O-])[C@@H](O[C@@H]7O[C@H](CO)[C@H](O)[C@H](O*)[C@H]7NC(C)=O)[C@H](O)[C@H]6O)[C@H]5NC(C)=O)[C@H](O)[C@H]4O)[C@H]3O)[C@H]2O)[C@H](O)[C@H]1O)C(*)=O

Synonyms: a [chondroitin] containing N-acetyl-galactosamine

MetaCyc Chondroitin-N-acetyl-galactosamines

Formed in:
- H2O + CHONDROITIN-4-SULFATE <=> Sulfate + H+ + Chondroitin-N-acetyl-galactosamines (rxn17879, EC 3.1.6.12)
- H2O + Chondroitin-GalNAc-6S <=> Sulfate + H+ + Chondroitin-N-acetyl-galactosamines (rxn17887, EC 3.1.6.4)
Consumed in:
- 3-phosphoadenylylsulfate + Chondroitin-N-acetyl-galactosamines <=> Adenosine 3-5-bisphosphate + H+ + CHONDROITIN-4-SULFATE (rxn19304, EC 2.8.2.5)
- 3-phosphoadenylylsulfate + Chondroitin-N-acetyl-galactosamines <=> Adenosine 3-5-bisphosphate + H+ + Chondroitin-GalNAc-6S (rxn19306, EC 2.8.2.17)